MNXR147751: reaction in the MetaNetX namespace

Reaction: a 1-acyl-sn-glycerol + a fatty acid = a 1,2-diacyl-sn-glycerol + H2O
Not balanced or not checked.
Compounds:
- a 1-acyl-sn-glycerol (MNXM733606; chebi:64683), C4H7O4*, charge 0, SMILES [*]C(=O)OC[C@@H](O)CO
- a fatty acid (MNXM739618; metacycM:Fatty-Acids), CO2*, charge -1, SMILES [*]C(=O)[O-]
- a 1,2-diacyl-sn-glycerol (MNXM738562; metacycM:DIACYLGLYCEROL), C5H6O5*2, charge 0, SMILES [*]C(=O)OC[C@H](CO)OC([*])=O
- H2O (WATER; mnx:WATER), H2O, charge 0, SMILES [H]O[H]

The same reaction in each source database:
- MetaCyc 3.1.1.--RXN: a 1,2-diacyl-sn-glycerol + H2O => a 1-acyl-sn-glycerol + a fatty acid + H+
